Type: synthetic organic

Targets:
- Plasmodium falciparum hexose transporter (pEC50 6.0; plasmodium falciparum k1; SYBR Green I assay; PMID 25894322)
- Plasmodium falciparum hexose transporter [HT1] (pEC50 5.8; plasmodium falciparum 3d7; SYBR Green I assay; PMID 25894322)

Ligand: TCMDC-125163